Olfr666 (MGI:MGI:3030500)
Organism: Mus musculus
Type: Gene Ontology causal activity model

Annotated activities:
- Or52n2 acts causally upstream of or within sensory perception of smell [PMID 14611657]
- Or52n2 acts causally upstream of or within G protein-coupled receptor signaling pathway [PMID 14611657]
- Or52n2 has olfactory receptor activity [PMID 14611657]
Other statements:
- Or52n2 (located in membrane) [PMID 14611657]